pagr1 (ZFIN:ZDB-GENE-030131-4801)
GO-CAM causal activity model. Organism: Danio rerio.

Annotated activities:
- pagr1 acts causally upstream of or within brain development [mutant phenotype: PMID 22566537]